Organism: Nitratidesulfovibrio vulgaris (strain DP4) (Desulfovibrio vulgaris)

Sub-pathway: UMP from uracil
Step 1 of 1: Uracil phosphoribosyltransferase, gene upp (Dvul_1968), UniProt A1VEW8, EC 2.4.2.9
  UMP + diphosphate = 5-phospho-alpha-D-ribose 1-diphosphate + uracil [RHEA:13017]
  Cofactors: Mg(2+)
  Regulation: Allosterically activated by GTP.
  Function: Catalyzes the conversion of uracil and 5-phospho-alpha-D-ribose 1-diphosphate (PRPP) to UMP and diphosphate.
  Evidence for the pathway: by sequence model

Pathway: UMP biosynthesis via salvage pathway (pyrimidine metabolism) in Nitratidesulfovibrio vulgaris (strain DP4) (Desulfovibrio vulgaris).
